Pathway: L-methionine biosynthesis via de novo pathway
Organism: Oryza sativa subsp. japonica (Rice)

Class: Amino-acid biosynthesis

Sub-pathway: L-methionine from L-homocysteine (MetE route)
Step 1 of 1: 5-methyltetrahydropteroyltriglutamate--homocysteine methyltransferase 1, gene Os12g0623900, UniProt Q2QLY5, EC 2.1.1.14
  5-methyltetrahydropteroyltri-L-glutamate + L-homocysteine = tetrahydropteroyltri-L-glutamate + L-methionine [RHEA:21196]
  Cofactors: Zn(2+)
  Location: Cytoplasm, cytosol
Step 1 of 1: 5-methyltetrahydropteroyltriglutamate--homocysteine methyltransferase 2, gene Os12g0624000, UniProt Q2QLY4, EC 2.1.1.14
  5-methyltetrahydropteroyltri-L-glutamate + L-homocysteine = tetrahydropteroyltri-L-glutamate + L-methionine [RHEA:21196]
  Cofactors: Zn(2+)
  Location: Cytoplasm, cytosol
